sinefungin
Mus musculus, Comparative Toxicogenomics Database, MeSH C006235

Sinefungin results in decreased activity of protein:
- Dnmt3a (PMID 23671287)
